Pathway: tetrahydrofolate interconversion
Organism: Chlamydia trachomatis serovar L2 (strain ATCC VR-902B / DSM 19102 / 434/Bu)

Class: One-carbon metabolism

Member: Bifunctional protein FolD, gene folD (CTL0334), UniProt B0B9I6, EC 1.5.1.5, 3.5.4.9
  (6R)-5,10-methylene-5,6,7,8-tetrahydrofolate + NADP(+) = (6R)-5,10-methenyltetrahydrofolate + NADPH [RHEA:22812]
  (6R)-5,10-methenyltetrahydrofolate + H2O = (6R)-10-formyltetrahydrofolate + H(+) [RHEA:23700]
  Evidence for the pathway: by sequence model
Member: Serine hydroxymethyltransferase, gene glyA (CTL0691), UniProt B0B804, EC 2.1.2.1
  (6R)-5,10-methylene-5,6,7,8-tetrahydrofolate + glycine + H2O = (6S)-5,6,7,8-tetrahydrofolate + L-serine [RHEA:15481]
  Cofactors: pyridoxal 5'-phosphate
  Location: Cytoplasm
  Evidence for the pathway: by sequence model
